Rbm4 (MGI:MGI:1100865)
Organism: Mus musculus
Type: Gene Ontology causal activity model

Annotated activities:
- Rbm4 has mRNA 3'-UTR binding [PMID 17264215]
- Rbm4 acts causally upstream of or within regulation of alternative mRNA splicing, via spliceosome [PMID 23129807]
- Rbm4 acts causally upstream of or within regulation of gene expression [PMID 23129807]
- Rbm4 acts causally upstream of or within pancreas development [PMID 23129807]
- Rbm4 acts causally upstream of or within enteroendocrine cell differentiation [PMID 23129807]
- Rbm4 acts causally upstream of or within glucose homeostasis [PMID 23129807]
- Rbm4 acts causally upstream of or within regulation of insulin receptor signaling pathway [PMID 23129807]
- Rbm4 acts causally upstream of or within positive regulation of translation [PMID 17264215]
- Rbm4 acts causally upstream of or within circadian regulation of gene expression [PMID 17264215]
- Rbm4 acts causally upstream of or within insulin secretion involved in cellular response to glucose stimulus [PMID 23129807]